Metabolic Control of Germline Formation and Differentiation in Mammals
Metabolic Control of Germline Formation and Differentiation in Mammals. Yohei Hayashi, et al. Sex Dev. 2023 Jul;16(5-6):388-403. PMC10389803, F3

Global changes in metabolism and epigenome during fetal male germ cell differentiation and spermatogenesis. The shading of the bars represents the predicted activation state of each metabolic pathway, with darker bars indicating higher activity. The question marks (?) indicate putative relation, as described in the text. The red text shows the metabolic pathways or metabolites that affect each process in male germ cell differentiation. PPP, pentose phosphate pathway; SGOC, Ser-Gly-one-carbon metabolism.
